A KEGG ortholog group

[Pathways]
* Oxidative phosphorylation (map00190)
* Metabolic pathways (map01100)
* Cardiac muscle contraction (map04260)
* Thermogenesis (map04714)
* Non-alcoholic fatty liver disease (map04932)
* Alzheimer disease (map05010)
* Parkinson disease (map05012)
* Amyotrophic lateral sclerosis (map05014)
* Huntington disease (map05016)
* Prion disease (map05020)
* Pathways of neurodegeneration - multiple diseases (map05022)
* Chemical carcinogenesis - reactive oxygen species (map05208)
* Diabetic cardiomyopathy (map05415)

[Modules]
* Cytochrome c oxidase (M00154)

This ortholog is cytochrome c oxidase subunit 7c.
KEGG ortholog K02272
Symbol: COX7C

[Genes in model organisms]
* Homo sapiens (human): COX7C
* Mus musculus (house mouse): Cox7c
* Drosophila melanogaster (fruit fly): COX7C, COX7CL
* Caenorhabditis elegans (nematode): cox-7C
* Saccharomyces cerevisiae (budding yeast): COX8
* Rattus norvegicus (rat): Cox7c, Cox7cl1, 120095266
* Danio rerio (zebrafish): cox7c
* Schizosaccharomyces pombe (fission yeast): cox8

[Cross-references]
* TC: 3.D.4.11 3.D.4.8

[References]
* Van Kuilenburg AB et al. Subunits VIIa,b,c of human cytochrome c oxidase. Identification of both 'heart-type' and 'liver-type' isoforms of subunit VIIa in human heart. Eur J Biochem 203:193-9 (1992) PMID:1309697
